Cyp1a1 (MGI:MGI:88588)
Organism: Mus musculus
Type: Gene Ontology causal activity model

Annotated activities:
- Cyp1a1 acts causally upstream of or within not dibenzo-p-dioxin metabolic process [mutant phenotype: PMID 16636061]
- Cyp1a1 acts causally upstream of or within hydrogen peroxide biosynthetic process [mutant phenotype: PMID 14980704]
- Cyp1a1 acts causally upstream of or within phenol-containing compound metabolic process [mutant phenotype: PMID 17052995]
- Cyp1a1 acts causally upstream of or within amine metabolic process [mutant phenotype: PMID 17052995]
- Cyp1a1 acts causally upstream of or within toxin metabolic process [mutant phenotype: PMID 17166882]
- Cyp1a1 acts causally upstream of or within obsolete cellular response to organic cyclic compound [sequence orthology: PMID 23275542]
- Cyp1a1 acts causally upstream of or within response to toxic substance [mutant phenotype: PMID 16377763]
- Cyp1a1 has monooxygenase activity [direct assay: PMID 14642533]
- Cyp1a1 has oxidoreductase activity, acting on paired donors, with incorporation or reduction of molecular oxygen, reduced flavin or flavoprotein as one donor, and incorporation of one atom of oxygen [direct assay: PMID 8274012]